Organism: Mesembryanthemum crystallinum (Common ice plant) (Cryophytum crystallinum)

Member: Inositol 4-methyltransferase, gene IMT1, UniProt P45986, EC 2.1.1.129
  myo-inositol + S-adenosyl-L-methionine = 1D-4-O-methyl-myo-inositol + S-adenosyl-L-homocysteine + H(+) [RHEA:23248]
  Function: Catalyzes the methylation of myo-inositol into ononitol (1D-4-O-methyl myo-inositol), the first step in the biosynthesis of the cyclic sugar pinitol which has osmoprotective properties.

Pathway: myo-inositol metabolism (polyol metabolism) in Mesembryanthemum crystallinum (Common ice plant) (Cryophytum crystallinum).
